Organism: Homo sapiens

Regulation collected from pathway and interaction resources:
AR (Androgen receptor) regulates transcription of [this gene product] [HTRIdb; PMID 20610535]

Intercellular roles and location: intracellular, transmembrane

Target: PGBD5
Identifier: Q8N414
Protein name: PiggyBac transposable element-derived protein 5